Relations of Homo sapiens STPG3-AS1 in Comparative Toxicogenomics Database, through Pathway Commons

STPG3-AS1 is affected by N,N-diethyl-m-toluamide [PMID 28991164]; S-(1,2-dichlorovinyl)-L-cysteine [PMID 35811015]; cadmium atom [PMID 33559965]; fipronil [PMID 28991164]; lipopolysaccharide [PMID 35811015].